Caption: Ethylene biosynthetic pathways; the ACC pathway is shown in green, KMBA pathway in orange and oxoglutarate pathway in blue.
Paper: The Role of Plant Hormones in the Interaction of Colletotrichum Species with Their Host Plants. Thomas Svoboda, et al. Int J Mol Sci. 2021 Nov;22(22):12454. PMC8620030, F1
Pathway figure: Plant Hormones in the Interaction of Colletotrichum Species with Their Host Plants
